Bartholome2007_MDCKII (BioModels BIOMD0000000197)

Organism: Mammalia
Publication: PMID 17548463
Annotated as: GO:0060341

SBML model exported from PottersWheel on 2007-09-19 15:35:47.
The values for parameters and the inital concentrations of this model where directly provided by the main author:
Parameter values
parameter value unit
p1 0.0025 1/min
p2 0.0784 1/min
p3 0.0013 1/min
p4 0.0827 1/min
p5 0.0091 1/min
p6 0.000064 1/(nmole*min)
p7 0.0397 1/min
p8 1000 nmole
p9 0.0098 1/(nmole*min)
p10 1.6 1/min
p11 1000 nmole
p12 0.0003 ml/min
The basal chamber volume was taken as 1 ml, the apical as 1.5. As starting values x1 was set to 88 nmole, all other species to 0.

Compartments: basolateral extrocellular space (size 1) GO:0005615; intracellular (size 1) GO:0005623; apical extracellular space (size 1.5) GO:0005615

Species
- free basolateral BSP [basolateral extrocellular space]: symbol x1; initial 88; KEGG C11363; CHEBI:63836
- basolateral bound BSP [basolateral extrocellular space]: symbol x2; initial 0; KEGG C11363; CHEBI:63836
- free intracellular BSP [intracellular]: symbol x3; initial 0; KEGG C11363; CHEBI:63836
- bound intracellular BSP [intracellular]: symbol x4; initial 0; KEGG C11363; CHEBI:63836
- apical BSP [apical extracellular space]: symbol x5; initial 0; KEGG C11363; CHEBI:63836
- total BSP [apical extracellular space]: symbol BSP_tot; fixed; KEGG C11363; CHEBI:63836
- intracellular BSP [intracellular]: symbol BSP_cell; fixed; KEGG C11363; CHEBI:63836

Reactions
1. OATP1B3 mediated import (transport): free basolateral BSP [basolateral extrocellular space] => free intracellular BSP [intracellular]
   rate = p1 * x1
   GO:0006810
2. ABCC2 mediated export (transport): free intracellular BSP [intracellular] => apical BSP [apical extracellular space]
   rate = p2 * x3
   KEGG hsa02010, GO:0015415
3. endogenous basolateral import (transport): free basolateral BSP [basolateral extrocellular space] => free intracellular BSP [intracellular]
   rate = p3 * x1
   GO:0006810
4. endogenous basolateral export (transport): free intracellular BSP [intracellular] => free basolateral BSP [basolateral extrocellular space]
   rate = p4 * x3
   GO:0006810
5. endogenous apical export (transport): free intracellular BSP [intracellular] => apical BSP [apical extracellular space]
   rate = p5 * x3
   GO:0006810
6. basolateral BSP binding (non-covalent binding): free basolateral BSP [basolateral extrocellular space] => basolateral bound BSP [basolateral extrocellular space]
   rate = p6 * x1 * (p8 - x2)
   GO:0005488
7. basolateral BSP dissoc (dissociation): basolateral bound BSP [basolateral extrocellular space] => free basolateral BSP [basolateral extrocellular space]
   rate = p7 * x2
8. cellular BSP binding (non-covalent binding): free intracellular BSP [intracellular] => bound intracellular BSP [intracellular]
   rate = p9 * x3 * (p11 - x4)
   GO:0005488
9. cellular BSP dissoc (dissociation): bound intracellular BSP [intracellular] => free intracellular BSP [intracellular]
   rate = p10 * x4
10. paracellular transport (transport): free basolateral BSP [basolateral extrocellular space] <=> apical BSP [apical extracellular space]
   rate = p12 * (x1 / basolat - x5 / apical)
   GO:0006810

Rules and equations
- BSP_tot = x1 + x2 + x3 + x4 + x5
- BSP_cell = x3 + x4

Parameters
p1 = 0.0025 permin; p2 = 0.0784 permin; p3 = 0.0013 permin; p4 = 0.0827 permin; p5 = 0.0091 permin; p6 = 6.4e-05 per nmole per ml; p7 = 0.0397 permin; p8 = 1000 nmole; p9 = 0.0098 per nmole per ml; p10 = 1.6 permin; p11 = 1000 nmole; p12 = 0.0003 ml per min